# PLAT dimer
Organism: Homo sapiens
Complex Portal accession: CPX-515
Assembly: Heterodimer

Converts the abundant, but inactive, zymogen plasminogen to plasmin by hydrolyzing a single Arg-Val bond in plasminogen and is the major enzyme responsible for clot breakdown.

Gene Ontology: positive regulation of plasminogen activation (GO:0010756); serine-type endopeptidase activity (GO:0004252)

Components:
PLAT processed chain (Tissue-type plasminogen activator, UniProt P00750-PRO_0000028351), 1 copy
PLAT processed chain (Tissue-type plasminogen activator, UniProt P00750-PRO_0000028352), 1 copy

EC: 3.4.21.68
Evidence: physical interaction evidence used in manual assertion (ECO:0000353); intact:EBI-9107376